Organism: Homo sapiens
Source: UniProt family, family

Members (5):
1. TMEM14A, TMEM14B, TMEM14C, TMEM14DP, TMEM14EP

Category: TMEM14